A KEGG ortholog group

Reactions catalysed
  Paspaline B + NADPH + H+ + Oxygen <=> 12-Demethyl-11,12-dehydropaspaline + NADP+ + H2O + Formate (R10356)
  12-Demethyl-11,12-dehydropaspaline + Oxygen + NADPH + H+ <=> beta-PC-M6 + NADP+ + H2O (R10357)
  beta-PC-M6 + Oxygen + NADPH + H+ <=> 13-Desoxypaxilline + NADP+ + 2 H2O (R10358)
  Paspaline + 2 NADPH + 2 H+ + 2 Oxygen <=> Paspaline B + 2 NADP+ + 3 H2O (R10371)

Pathways
  Indole diterpene alkaloid biosynthesis (map00403)
  Biosynthesis of secondary metabolites (map01110)

Functional classification
  KEGG Orthology (KO) > Brite Hierarchies > Protein families: metabolism > Cytochrome P450
  Cytochrome P450 > Cytochrome P450, fungi type > CYP653 family

The ortholog described above: cytochrome P450 monooxygenase
KEGG ortholog K18388
Symbol: PAXP, ATMP, CYP653C
EC: 1.14.13.-

Cross-references
  COG: COG2124

References
  Nicholson MJ et al. Identification of two aflatrem biosynthesis gene loci in Aspergillus flavus and metabolic engineering of Penicillium paxilli to elucidate their function. Appl Environ Microbiol 75:7469-81 (2009) doi:10.1128/AEM.02146-08
  Young C et al. Molecular cloning and genetic analysis of an indole-diterpene gene cluster from Penicillium paxilli. Mol Microbiol 39:754-64 (2001) doi:10.1046/j.1365-2958.2001.02265.x
